Left side:
- benzamide: CHEBI:28179; formula C7H7NO, charge 0; SMILES NC(=O)c1ccccc1
Right side:
- benzonitrile: CHEBI:27991; formula C7H5N, charge 0; SMILES N#Cc1ccccc1
- H2O [water]: CHEBI:15377; formula H2O, charge 0; SMILES O
Reaction SMILES (left to right): NC(=O)C1=CC=CC=C1>>N#CC1=CC=CC=C1.[H]O[H]
Status: approved, chemically balanced.

Enzymes curated in Swiss-Prot (1 proteins, 1 organisms):
- Pseudonocardia thermophila: Cobalt-containing nitrile hydratase subunit alpha (Q7SID2; physiological direction right-to-left; experimental; PMID:14717710)

Literature: PMID:2013281, PMID:14717710

These participants make up RHEA:85667: benzamide = benzonitrile + H2O
Specific form of: an amide = a nitrile + H2O (RHEA:85699)
